# References for The Ethanolamine Facilitator (EAF) Family (TC 9.A.28)

Bienert GP., Bienert MD., Jahn TP., Boutry M. and Chaumont F. (2011). Solanaceae XIPs are plasma membrane aquaporins that facilitate the transport of many uncharged substrates. Plant J. 66(2):306-17.
Johnson, S.S., P.K. Hanson, R. Manoharlal, S.E. Brice, L.A. Cowart, and W.S. Moye-Rowley. (2010). Regulation of yeast nutrient permease endocytosis by ATP-binding cassette transporters and a seven-transmembrane protein, RSB1. J. Biol. Chem. 285: 35792-35802.
Kumar, S., K.P. Smith, J.L. Floyd, and M.F. Varela. (2011). Cloning and molecular analysis of a mannitol operon of phosphoenolpyruvate-dependent phosphotransferase (PTS) type from Vibrio cholerae O395. Arch. Microbiol. 193: 201-208.
Penrod, J.T., C.C. Mace, and J.R. Roth. (2004). A pH-sensitive function and phenotype: evidence that EutH facilitates diffusion of uncharged ethanolamine in Salmonella enterica. J. Bacteriol. 186: 6885-6890.